Increase, Cell Proliferation leads to Increase, Mutations in Critical Genes
Key event relationship 893, AOP-Wiki
Upstream event: Increase, Cell Proliferation
Downstream event: Increase, Mutations in Critical Genes

Part of:
- Intracellular Acidification Induced Olfactory Epithelial Injury Leading to Site of Contact Nasal Tumors (AOP 136)